chlorophyllin
Mesocricetus auratus, Comparative Toxicogenomics Database, MeSH C007020

Interactions in context:
- [chlorophyllin co-treated with 9,10-Dimethyl-1,2-benzanthracene] results in increased expression of ADORA2A mRNA (PMID 22485181)
- [chlorophyllin co-treated with 9,10-Dimethyl-1,2-benzanthracene] results in decreased expression of ARL8B mRNA (PMID 22485181)
- [chlorophyllin co-treated with 9,10-Dimethyl-1,2-benzanthracene] results in decreased expression of ATP5F1B mRNA (PMID 22485181)
- chlorophyllin inhibits the reaction [9,10-Dimethyl-1,2-benzanthracene results in increased expression of CCND1 mRNA] (PMID 22485181)
- chlorophyllin inhibits the reaction [9,10-Dimethyl-1,2-benzanthracene results in increased expression of CCND1 protein] (PMID 22485181)
- [chlorophyllin co-treated with 9,10-Dimethyl-1,2-benzanthracene] results in increased expression of CFAP36 mRNA (PMID 22485181)
- [chlorophyllin co-treated with 9,10-Dimethyl-1,2-benzanthracene] results in increased expression of CIDEA mRNA (PMID 22485181)
- [chlorophyllin co-treated with 9,10-Dimethyl-1,2-benzanthracene] results in decreased expression of CPEB4 mRNA (PMID 22485181)
- [chlorophyllin co-treated with 9,10-Dimethyl-1,2-benzanthracene] results in decreased expression of CST3 mRNA (PMID 22485181)
- [chlorophyllin co-treated with 9,10-Dimethyl-1,2-benzanthracene] results in decreased expression of DAD1 mRNA (PMID 22485181)
- [chlorophyllin co-treated with 9,10-Dimethyl-1,2-benzanthracene] results in decreased expression of DNAJB6 mRNA (PMID 22485181)
- [chlorophyllin co-treated with 9,10-Dimethyl-1,2-benzanthracene] results in increased expression of DNAJB9 mRNA (PMID 22485181)
- [chlorophyllin co-treated with 9,10-Dimethyl-1,2-benzanthracene] results in decreased expression of HBB mRNA (PMID 22485181)
- [chlorophyllin co-treated with 9,10-Dimethyl-1,2-benzanthracene] results in decreased expression of HNRNPK mRNA (PMID 22485181)
- [chlorophyllin co-treated with 9,10-Dimethyl-1,2-benzanthracene] results in decreased expression of MARCKS mRNA (PMID 22485181)
- chlorophyllin inhibits the reaction [9,10-Dimethyl-1,2-benzanthracene results in increased expression of MMP2 mRNA] (PMID 22485181)
- chlorophyllin inhibits the reaction [9,10-Dimethyl-1,2-benzanthracene results in increased expression of MMP2 protein] (PMID 22485181)
- chlorophyllin inhibits the reaction [9,10-Dimethyl-1,2-benzanthracene results in increased expression of MMP9 mRNA] (PMID 22485181)
- chlorophyllin inhibits the reaction [9,10-Dimethyl-1,2-benzanthracene results in increased expression of MMP9 protein] (PMID 22485181)
- [chlorophyllin co-treated with 9,10-Dimethyl-1,2-benzanthracene] results in decreased expression of MYL11 mRNA (PMID 22485181)
- chlorophyllin inhibits the reaction [9,10-Dimethyl-1,2-benzanthracene results in increased expression of NFKB1 mRNA] (PMID 22485181)
- chlorophyllin inhibits the reaction [9,10-Dimethyl-1,2-benzanthracene results in increased expression of NFKB1 protein] (PMID 22485181)
- [chlorophyllin co-treated with 9,10-Dimethyl-1,2-benzanthracene] results in increased expression of OACYL mRNA (PMID 22485181)
- [chlorophyllin co-treated with 9,10-Dimethyl-1,2-benzanthracene] results in increased expression of OR51A10 mRNA (PMID 22485181)
- [chlorophyllin co-treated with 9,10-Dimethyl-1,2-benzanthracene] results in increased expression of PLXDC2 mRNA (PMID 22485181)
- [chlorophyllin co-treated with 9,10-Dimethyl-1,2-benzanthracene] results in decreased expression of PSMB5 mRNA (PMID 22485181)
- [chlorophyllin co-treated with 9,10-Dimethyl-1,2-benzanthracene] results in decreased expression of RAB10 mRNA (PMID 22485181)
- [chlorophyllin co-treated with 9,10-Dimethyl-1,2-benzanthracene] results in increased expression of RANBP17 mRNA (PMID 22485181)
- chlorophyllin inhibits the reaction [9,10-Dimethyl-1,2-benzanthracene results in increased expression of RELA mRNA] (PMID 22485181)
- chlorophyllin inhibits the reaction [9,10-Dimethyl-1,2-benzanthracene results in increased expression of RELA protein] (PMID 22485181)
- [chlorophyllin co-treated with 9,10-Dimethyl-1,2-benzanthracene] results in decreased expression of RPSA mRNA (PMID 22485181)
- chlorophyllin inhibits the reaction [9,10-Dimethyl-1,2-benzanthracene results in increased expression of SMAD7 mRNA] (PMID 22485181)
- chlorophyllin inhibits the reaction [9,10-Dimethyl-1,2-benzanthracene results in increased expression of SMAD7 protein] (PMID 22485181)
- [chlorophyllin co-treated with 9,10-Dimethyl-1,2-benzanthracene] results in decreased expression of SPRY2 mRNA (PMID 22485181)
- [chlorophyllin co-treated with 9,10-Dimethyl-1,2-benzanthracene] results in decreased expression of TGFB1 mRNA (PMID 22485181)
- chlorophyllin inhibits the reaction [9,10-Dimethyl-1,2-benzanthracene results in increased expression of TGFBR1 mRNA] (PMID 22485181)
- chlorophyllin inhibits the reaction [9,10-Dimethyl-1,2-benzanthracene results in increased expression of TGFBR1 protein] (PMID 22485181)
- chlorophyllin inhibits the reaction [9,10-Dimethyl-1,2-benzanthracene results in increased expression of TGFBR2 mRNA] (PMID 22485181)
- chlorophyllin inhibits the reaction [9,10-Dimethyl-1,2-benzanthracene results in increased expression of TGFBR2 protein] (PMID 22485181)
- chlorophyllin inhibits the reaction [9,10-Dimethyl-1,2-benzanthracene results in increased expression of TIMP2 mRNA] (PMID 22485181)
- chlorophyllin inhibits the reaction [9,10-Dimethyl-1,2-benzanthracene results in increased expression of TIMP2 protein] (PMID 22485181)
- [chlorophyllin co-treated with 9,10-Dimethyl-1,2-benzanthracene] results in increased expression of TTC39B mRNA (PMID 22485181)
- [chlorophyllin co-treated with 9,10-Dimethyl-1,2-benzanthracene] results in decreased expression of YWHAG mRNA (PMID 22485181)
